Reaction: 3-Hydroxytricosanoyl Coenzyme A + NADP(+) = NADPH + 3-Oxotricosanoyl Coenzyme A
Not balanced or not checked.

The same reaction in each source database:
- BiGG: Nicotinamide adenine dinucleotide phosphate + 3-Hydroxytricosanoyl Coenzyme A = H+ + Nicotinamide adenine dinucleotide phosphate - reduced + 3-Oxotricosanoyl Coenzyme A

Names: Very-Long-Chain 3-Oxoacyl Coenzyme A Reductase

Source identifiers: BiGG HMR_2268
MetaNetX MNXR158484
